A KEGG ortholog group

[Functional classification]
- KEGG Orthology (KO) > Brite Hierarchies > Protein families: metabolism > Protein kinases
- Enzymes > 2. Transferases > 2.7  Transferring phosphorus-containing groups > 2.7.11  Protein-serine/threonine kinases > 2.7.11.1  non-specific serine/threonine protein kinase
- Protein kinases > Serine/threonine kinases: Other > ULK family [OT]

This ortholog is serine/threonine-protein kinase ULK4.
KEGG ortholog K17545
Symbol: ULK4
EC: 2.7.11.1

[Genes in model organisms]
- Homo sapiens (human): ULK4
- Mus musculus (house mouse): Ulk4
- Arabidopsis thaliana (thale cress): AT1G33940, AT5G18700
- Rattus norvegicus (rat): Ulk4
- Danio rerio (zebrafish): ulk4

[References]
- Lang B et al. Recurrent deletions of ULK4 in schizophrenia: a gene crucial for neuritogenesis and neuronal motility. J Cell Sci 127:630-40 (2014) doi:10.1242/jcs.137604
